One subsystem of iSBO_1134, a genome-scale metabolic model of Shigella boydii Sb227: 271 reactions and 5 genes (part 2 of 2).

- Glycine [extracellular space] ⇌ Glycine [periplasm]. Glycine transport via diffusion (extracellular to periplasm), encoded by phoE [SBO_0247] or ompF [SBO_2220] or SBO_1689 or ompC [SBO_2092].
- Glycerol 3-phosphate [extracellular space] ⇌ Glycerol 3-phosphate [periplasm]. Glycerol-3-phosphate transport via diffusion (extracellular to periplasm), encoded by phoE [SBO_0247] or ompF [SBO_2220] or SBO_1689 or ompC [SBO_2092].
- (R)-Glycerate [extracellular space] ⇌ (R)-Glycerate [periplasm]. D-glycerate transport via diffusion (extracellular to periplasm), encoded by phoE [SBO_0247] or ompF [SBO_2220] or SBO_1689 or ompC [SBO_2092].
- Hydrogen [extracellular space] ⇌ Hydrogen [periplasm]. Hydrogen transport via diffusion (extracellular to periplasm), encoded by phoE [SBO_0247] or ompF [SBO_2220] or SBO_1689 or ompC [SBO_2092].
- GMP [extracellular space] ⇌ GMP [periplasm]. GMP transport via diffusion (extracellular to periplasm), encoded by SBO_1689 or ompC [SBO_2092] or phoE [SBO_0247] or ompF [SBO_2220].
- Glycolate [extracellular space] ⇌ Glycolate [periplasm]. Glycolate transport via diffusion (extracellular to periplasm), encoded by phoE [SBO_0247] or ompF [SBO_2220] or SBO_1689 or ompC [SBO_2092].
- Glycerol [extracellular space] ⇌ Glycerol [periplasm]. Glycerol transport via diffusion (extracellular to periplasm), encoded by phoE [SBO_0247] or ompF [SBO_2220] or SBO_1689 or ompC [SBO_2092].
- Guanosine [extracellular space] ⇌ Guanosine [periplasm]. Guanosine transport via diffusion (extracellular to periplasm), encoded by phoE [SBO_0247] or ompF [SBO_2220] or SBO_1689 or ompC [SBO_2092].
- Oxidized glutathione [extracellular space] ⇌ Oxidized glutathione [periplasm]. Glutathione (ox) transport via diffusion (extracellular to periplasm), encoded by phoE [SBO_0247] or ompF [SBO_2220] or SBO_1689 or ompC [SBO_2092].
- L-Idonate [extracellular space] ⇌ L-Idonate [periplasm]. L-idonate transport via diffusion (extracellular to periplasm), encoded by phoE [SBO_0247] or ompF [SBO_2220] or SBO_1689 or ompC [SBO_2092].
- Reduced glutathione [extracellular space] ⇌ Reduced glutathione [periplasm]. Glutathione transport via diffusion (extracellular to periplasm), encoded by phoE [SBO_0247] or ompF [SBO_2220] or SBO_1689 or ompC [SBO_2092].
- L-Isoleucine [extracellular space] ⇌ L-Isoleucine [periplasm]. L-isoleucine transport via diffusion (extracellular to periplasm), encoded by phoE [SBO_0247] or ompF [SBO_2220] or SBO_1689 or ompC [SBO_2092].
- IMP [extracellular space] ⇌ IMP [periplasm]. IMP transport via diffusion (extracellular to periplasm), encoded by phoE [SBO_0247] or ompF [SBO_2220] or SBO_1689 or ompC [SBO_2092].
- GTP [extracellular space] ⇌ GTP [periplasm]. GTP transport via diffusion (extracellular to periplasm), encoded by phoE [SBO_0247] or ompF [SBO_2220] or SBO_1689 or ompC [SBO_2092].
- Indole [extracellular space] ⇌ Indole [periplasm]. Indole transport via diffusion (extracellular to periplasm), encoded by phoE [SBO_0247] or ompF [SBO_2220] or SBO_1689 or ompC [SBO_2092].
- Myo-Inositol [extracellular space] ⇌ Myo-Inositol [periplasm]. Inositol transport via diffusion (extracellular to periplasm), encoded by phoE [SBO_0247] or ompF [SBO_2220] or SBO_1689 or ompC [SBO_2092].
- Hydrogen peroxide [extracellular space] ⇌ Hydrogen peroxide [periplasm]. Hydrogen peroxide transport via diffusion (external), encoded by phoE [SBO_0247] or ompF [SBO_2220] or SBO_1689 or ompC [SBO_2092].
- H2O [extracellular space] ⇌ H2O [periplasm]. H2O transport via diffusion (extracellular to periplasm), encoded by ompA [SBO_2274] or ompC [SBO_2092] or phoE [SBO_0247] or SBO_1689 or ompF [SBO_2220] (can also be spontaneous).
- Hydrogen sulfide [extracellular space] ⇌ Hydrogen sulfide [periplasm]. H2s transport via diffusion (extracellular to periplasm), encoded by phoE [SBO_0247] or ompF [SBO_2220] or SBO_1689 or ompC [SBO_2092].
- Isethionic acid [extracellular space] ⇌ Isethionic acid [periplasm]. Isethionate transport via diffusion (extracellular to periplasm), encoded by phoE [SBO_0247] or ompF [SBO_2220] or SBO_1689 or ompC [SBO_2092].
- 3-hydroxycinnamic acid [extracellular space] ⇌ 3-hydroxycinnamic acid [periplasm]. 3-hydroxycinnamic acid transport via diffusion (extracellular to periplasm), encoded by phoE [SBO_0247] or ompF [SBO_2220] or SBO_1689 or ompC [SBO_2092].
- L-Lactate [extracellular space] ⇌ L-Lactate [periplasm]. L-lactate transport via diffusion (extracellular to periplasm), encoded by ompF [SBO_2220] or SBO_1689 or ompC [SBO_2092] or phoE [SBO_0247].
- L-alanine-D-glutamate [extracellular space] ⇌ L-alanine-D-glutamate [periplasm]. L-alanyl-D-glutamate transport via diffusion (extracellular to periplasm), encoded by ompC [SBO_2092] or SBO_1689 or phoE [SBO_0247] or ompF [SBO_2220].
- L-alanine-L-glutamate [extracellular space] ⇌ L-alanine-L-glutamate [periplasm]. L-alanyl-L-glutamate transport via diffusion (extracellular to periplasm), encoded by ompC [SBO_2092] or SBO_1689 or phoE [SBO_0247] or ompF [SBO_2220].
- Potassium [extracellular space] ⇌ Potassium [periplasm]. Potassium transport via diffusion (extracellular to periplasm), encoded by phoE [SBO_0247] or ompF [SBO_2220] or SBO_1689 or ompC [SBO_2092].
- Lactose [extracellular space] ⇌ Lactose [periplasm]. Lactose transport via diffusion (extracellular to periplasm), encoded by phoE [SBO_0247] or ompF [SBO_2220] or SBO_1689 or ompC [SBO_2092].
- L-Leucine [extracellular space] ⇌ L-Leucine [periplasm]. L-leucine transport via diffusion (extracellular to periplasm), encoded by phoE [SBO_0247] or ompF [SBO_2220] or SBO_1689 or ompC [SBO_2092].
- Lipoate [extracellular space] ⇌ Lipoate [periplasm]. Lipoate transport via diffusion (extracellular to periplasm), encoded by SBO_1689 or ompC [SBO_2092] or ompF [SBO_2220] or phoE [SBO_0247].
- L-Lysine [extracellular space] ⇌ L-Lysine [periplasm]. L-lysine transport via diffusion (extracellular to periplasm), encoded by phoE [SBO_0247] or ompF [SBO_2220] or SBO_1689 or ompC [SBO_2092].
- L-Lyxose [extracellular space] ⇌ L-Lyxose [periplasm]. L-Lyxose transport via diffusion (extracellular to periplasm), encoded by phoE [SBO_0247] or ompF [SBO_2220] or SBO_1689 or ompC [SBO_2092].
- D-Mannose [extracellular space] ⇌ D-Mannose [periplasm]. D-mannose transport via diffusion (extracellular to periplasm), encoded by phoE [SBO_0247] or ompF [SBO_2220] or SBO_1689 or ompC [SBO_2092].
- D-Malate [extracellular space] ⇌ D-Malate [periplasm]. D-Malate transport via diffusion (extracellular to periplasm), encoded by ompC [SBO_2092] or SBO_1689 or phoE [SBO_0247] or ompF [SBO_2220].
- Mercury charged 2 [extracellular space] ⇌ Mercury charged 2 [periplasm]. Mercury (Hg+2) transport via diffusion (extracellular to periplasm), encoded by phoE [SBO_0247] or ompF [SBO_2220] or SBO_1689 or ompC [SBO_2092].
- L-Malate [extracellular space] ⇌ L-Malate [periplasm]. Malate transport via diffusion (extracellular to periplasm), encoded by phoE [SBO_0247] or ompF [SBO_2220] or SBO_1689 or ompC [SBO_2092].
- D-Mannose 6-phosphate [extracellular space] ⇌ D-Mannose 6-phosphate [periplasm]. Mannose 6-phosphate transport via diffusion (extracellular to periplasm), encoded by phoE [SBO_0247] or ompF [SBO_2220] or SBO_1689 or ompC [SBO_2092].
- 2(alpha-D-Mannosyl)-D-glycerate [extracellular space] ⇌ 2(alpha-D-Mannosyl)-D-glycerate [periplasm]. 2-O-alpha-mannosyl-D-glycerate transport via diffusion (extracellular to periplasm), encoded by phoE [SBO_0247] or ompF [SBO_2220] or SBO_1689 or ompC [SBO_2092].
- Melibiose [extracellular space] ⇌ Melibiose [periplasm]. Melibiose transport via diffusion (extracellular to periplasm), encoded by phoE [SBO_0247] or ompF [SBO_2220] or SBO_1689 or ompC [SBO_2092].
- Methanol [extracellular space] ⇌ Methanol [periplasm]. Methanol transport via diffusion (extracellular to periplasm), encoded by SBO_1689 or ompF [SBO_2220] or ompC [SBO_2092] or phoE [SBO_0247].
- D-Methionine [extracellular space] ⇌ D-Methionine [periplasm]. D-methionine transport via diffusion (extracellular to periplasm), encoded by phoE [SBO_0247] or ompF [SBO_2220] or SBO_1689 or ompC [SBO_2092].
- L-Histidine [extracellular space] ⇌ L-Histidine [periplasm]. L-histidine transport via diffusion (extracellular to periplasm), encoded by phoE [SBO_0247] or ompF [SBO_2220] or SBO_1689 or ompC [SBO_2092].
- S-Methyl-L-methionine [extracellular space] ⇌ S-Methyl-L-methionine [periplasm]. S-methyl-L-methionine transport via diffusion (extracellular to periplasm), encoded by phoE [SBO_0247] or ompF [SBO_2220] or SBO_1689 or ompC [SBO_2092].
- L-Methionine Sulfoxide [extracellular space] ⇌ L-Methionine Sulfoxide [periplasm]. L-methionine S-oxide diffusion (extracellular), encoded by phoE [SBO_0247] or ompF [SBO_2220] or SBO_1689 or ompC [SBO_2092].
- L-methionine-R-sulfoxide [extracellular space] ⇌ L-methionine-R-sulfoxide [periplasm]. L-methionine R-oxide diffusion (extracellular), encoded by phoE [SBO_0247] or ompF [SBO_2220] or SBO_1689 or ompC [SBO_2092].
- D-Mannitol [extracellular space] ⇌ D-Mannitol [periplasm]. Mannitol transport via diffusion (extracellular to periplasm), encoded by phoE [SBO_0247] or ompF [SBO_2220] or SBO_1689 or ompC [SBO_2092].
- L-Methionine [extracellular space] ⇌ L-Methionine [periplasm]. L-methionine transport via diffusion (extracellular to periplasm), encoded by phoE [SBO_0247] or ompF [SBO_2220] or SBO_1689 or ompC [SBO_2092].
- Manganese [extracellular space] ⇌ Manganese [periplasm]. Manganese (Mn+2) transport via diffusion (extracellular to periplasm), encoded by phoE [SBO_0247] or ompF [SBO_2220] or SBO_1689 or ompC [SBO_2092].
- Magnesium [extracellular space] ⇌ Magnesium [periplasm]. Magnesium (Mg+2) transport via diffusion (extracellular to periplasm), encoded by phoE [SBO_0247] or ompF [SBO_2220] or SBO_1689 or ompC [SBO_2092].
- Molybdate [extracellular space] ⇌ Molybdate [periplasm]. Molybdate transport via diffusion (extracellular to periplasm), encoded by phoE [SBO_0247] or ompF [SBO_2220] or SBO_1689 or ompC [SBO_2092].
- Minocycline [extracellular space] ⇌ Minocycline [periplasm]. Minocycline transport via diffusion (extracellular to periplasm), encoded by SBO_1689 or ompC [SBO_2092] or ompF [SBO_2220] or phoE [SBO_0247].
- L-Homoserine [extracellular space] ⇌ L-Homoserine [periplasm]. L-homoserine transport via diffusion (extracellular to periplasm), encoded by phoE [SBO_0247] or ompF [SBO_2220] or SBO_1689 or ompC [SBO_2092].
- 3-(3-hydroxy-phenyl)propionate [extracellular space] ⇌ 3-(3-hydroxy-phenyl)propionate [periplasm]. 3-(3-hydroxyphenyl)propionate transport via diffusion (extracellular to periplasm), encoded by ompF [SBO_2220] or SBO_1689 or ompC [SBO_2092] or phoE [SBO_0247].
- Methanesulfonate [extracellular space] ⇌ Methanesulfonate [periplasm]. Methanesulfonate transport via diffusion (extracellular to periplasm), encoded by phoE [SBO_0247] or ompF [SBO_2220] or SBO_1689 or ompC [SBO_2092].
- Nitrous oxide [extracellular space] ⇌ Nitrous oxide [periplasm]. Nitrious oxide transport via diffusion (extracellular to periplasm), encoded by phoE [SBO_0247] or ompF [SBO_2220] or SBO_1689 or ompC [SBO_2092].
- Nicotinate [extracellular space] ⇌ Nicotinate [periplasm]. Nicotinic acid transport via diffusion (extracellular to periplasm), encoded by phoE [SBO_0247] or ompF [SBO_2220] or SBO_1689 or ompC [SBO_2092].
- Nitric oxide [extracellular space] ⇌ Nitric oxide [periplasm]. Nitric oxide transport via diffusion (extracellular to periplasm), encoded by phoE [SBO_0247] or ompF [SBO_2220] or SBO_1689 or ompC [SBO_2092].
- Sodium [extracellular space] ⇌ Sodium [periplasm]. Sodium transport via diffusion (extracellular to periplasm), encoded by phoE [SBO_0247] or ompF [SBO_2220] or SBO_1689 or ompC [SBO_2092].
- Ammonium [extracellular space] ⇌ Ammonium [periplasm]. Ammonia transport via diffusion (extracellular to periplasm), encoded by phoE [SBO_0247] or ompF [SBO_2220] or SBO_1689 or ompC [SBO_2092].
- Hexanoate (n-C6:0) [extracellular space] ⇌ Hexanoate (n-C6:0) [periplasm]. Hexanoate transport via diffusion (extracellular to periplasm), encoded by ompC [SBO_2092] or phoE [SBO_0247] or ompF [SBO_2220] or SBO_1689.
- Nickel [extracellular space] ⇌ Nickel [periplasm]. Nickel transport via diffusion (extracellular to periplasm), encoded by phoE [SBO_0247] or ompF [SBO_2220] or SBO_1689 or ompC [SBO_2092].
- NMN [extracellular space] ⇌ NMN [periplasm]. NMN transport via diffusion (extracellular to periplasm), encoded by phoE [SBO_0247] or ompF [SBO_2220] or SBO_1689 or ompC [SBO_2092].
- Nitrite [extracellular space] ⇌ Nitrite [periplasm]. Nitrite transport via diffusion (extracellular to periplasm), encoded by phoE [SBO_0247] or ompF [SBO_2220] or SBO_1689 or ompC [SBO_2092].
- Hypoxanthine [extracellular space] ⇌ Hypoxanthine [periplasm]. Hypoxanthine transport via diffusion (extracellular to periplasm), encoded by phoE [SBO_0247] or ompF [SBO_2220] or SBO_1689 or ompC [SBO_2092].
- Nitrate [extracellular space] ⇌ Nitrate [periplasm]. Nitrate transport via diffusion (extracellular to periplasm), encoded by SBO_1689 or phoE [SBO_0247] or ompF [SBO_2220] or ompC [SBO_2092].
- H+ [extracellular space] ⇌ H+ [periplasm]. Proton transport via diffusion (extracellular to periplasm), encoded by ompF [SBO_2220] or SBO_1689 or ompC [SBO_2092] or phoE [SBO_0247].
- Octanoate (n-C8:0) [extracellular space] ⇌ Octanoate (n-C8:0) [periplasm]. Octanoate transport via diffusion (extracellular to periplasm), encoded by phoE [SBO_0247] or ompF [SBO_2220] or SBO_1689 or ompC [SBO_2092].
- Superoxide anion [extracellular space] ⇌ Superoxide anion [periplasm]. Superoxide anion transport via diffusion (extracellular to periplasm), encoded by SBO_1689 or ompC [SBO_2092] or phoE [SBO_0247] or ompF [SBO_2220].
- O2 [extracellular space] ⇌ O2 [periplasm]. Oxygen transport via diffusion (extracellular to periplasm), encoded by phoE [SBO_0247] or ompF [SBO_2220] or SBO_1689 or ompC [SBO_2092].
- Ornithine [extracellular space] ⇌ Ornithine [periplasm]. Ornithine transport via diffusion (extracellular to periplasm), encoded by phoE [SBO_0247] or ompF [SBO_2220] or SBO_1689 or ompC [SBO_2092].
- Orotate [extracellular space] ⇌ Orotate [periplasm]. Orotate transport via diffusion (extracellular to periplasm), encoded by ompC [SBO_2092] or SBO_1689 or ompF [SBO_2220] or phoE [SBO_0247].
- L-Phenylalanine [extracellular space] ⇌ L-Phenylalanine [periplasm]. L-phenylalanine transport via diffusion (extracellular to periplasm), encoded by phoE [SBO_0247] or ompF [SBO_2220] or SBO_1689 or ompC [SBO_2092].
- Phenylacetaldehyde [extracellular space] ⇌ Phenylacetaldehyde [periplasm]. Phenethylacetaldehyde transport via diffusion (extracellular to periplasm), encoded by phoE [SBO_0247] or ompF [SBO_2220] or SBO_1689 or ompC [SBO_2092].
- Phosphate [extracellular space] ⇌ Phosphate [periplasm]. Phosphate transport via diffusion (extracellular to periplasm), encoded by phoE [SBO_0247] or ompF [SBO_2220] or SBO_1689 or ompC [SBO_2092].
- (R)-Pantothenate [extracellular space] ⇌ (R)-Pantothenate [periplasm]. Pantothenate transport via diffusion (extracellular to periplasm), encoded by phoE [SBO_0247] or ompF [SBO_2220] or SBO_1689 or ompC [SBO_2092].
- Propanal [extracellular space] ⇌ Propanal [periplasm]. Propanal transport via diffusion (extracellular to periplasm), encoded by phoE [SBO_0247] or ompF [SBO_2220] or SBO_1689 or ompC [SBO_2092].
- Propionate (n-C3:0) [extracellular space] ⇌ Propionate (n-C3:0) [periplasm]. Propionate transport via diffusion, encoded by SBO_1689 or ompF [SBO_2220] or ompC [SBO_2092] or phoE [SBO_0247].
- Phenethylamine [extracellular space] ⇌ Phenethylamine [periplasm]. Phenethylamine transport via diffusion (extracellular to periplasm), encoded by phoE [SBO_0247] or ompF [SBO_2220] or SBO_1689 or ompC [SBO_2092].
- Phenylpropanoate [extracellular space] ⇌ Phenylpropanoate [periplasm]. 3-phenylpropionate transport via diffusion (extracellular to periplasm), encoded by phoE [SBO_0247] or ompF [SBO_2220] or SBO_1689 or ompC [SBO_2092].
- Phosphonate [extracellular space] ⇌ Phosphonate [periplasm]. Phosphonate transport via diffusion (extracellular to periplasm), encoded by phoE [SBO_0247] or ompF [SBO_2220] or SBO_1689 or ompC [SBO_2092].
- L-Prolinylglycine [extracellular space] ⇌ L-Prolinylglycine [periplasm]. L-Prolinylglycine transport via diffusion (extracellular to periplasm), encoded by phoE [SBO_0247] or ompF [SBO_2220] or SBO_1689 or ompC [SBO_2092].
- L-Proline [extracellular space] ⇌ L-Proline [periplasm]. L-proline transport via diffusion (extracellular to periplasm), encoded by SBO_1689 or ompC [SBO_2092] or phoE [SBO_0247] or ompF [SBO_2220].
- Psicoselysine [extracellular space] ⇌ Psicoselysine [periplasm]. Psicoselysine transporter via diffusion (extracellular), encoded by ompC [SBO_2092] or SBO_1689 or phoE [SBO_0247] or ompF [SBO_2220].
- Putrescine [extracellular space] ⇌ Putrescine [periplasm]. Putrescine transport via diffusion (extracellular to periplasm), encoded by phoE [SBO_0247] or ompF [SBO_2220] or SBO_1689 or ompC [SBO_2092].
- O-Phospho-L-serine [extracellular space] ⇌ O-Phospho-L-serine [periplasm]. Phospho-L-serine transport via diffusion (extracellular to periplasm), encoded by phoE [SBO_0247] or ompF [SBO_2220] or SBO_1689 or ompC [SBO_2092].
- Pyridoxamine [extracellular space] ⇌ Pyridoxamine [periplasm]. Pyridoxamine transport via diffusion (extracellular), encoded by ompC [SBO_2092] or ompF [SBO_2220] or SBO_1689 or phoE [SBO_0247].
- Pyridoxine [extracellular space] ⇌ Pyridoxine [periplasm]. Pyridoxine transport via diffusion (extracellular), encoded by ompC [SBO_2092] or ompF [SBO_2220] or SBO_1689 or phoE [SBO_0247].
- Pyridoxal [extracellular space] ⇌ Pyridoxal [periplasm]. Pyridoxal transport via diffusion (extracellular), encoded by ompC [SBO_2092] or ompF [SBO_2220] or SBO_1689 or phoE [SBO_0247].
- Pyruvate [extracellular space] ⇌ Pyruvate [periplasm]. Pyruvate transport via diffusion (extracellular to periplasm), encoded by phoE [SBO_0247] or ompF [SBO_2220] or SBO_1689 or ompC [SBO_2092].
- Quinate [extracellular space] ⇌ Quinate [periplasm]. Quinate transport via diffusion (extracellular to periplasm), encoded by ompC [SBO_2092] or SBO_1689 or phoE [SBO_0247] or ompF [SBO_2220].
- Alpha-D-Ribose 5-phosphate [extracellular space] ⇌ Alpha-D-Ribose 5-phosphate [periplasm]. Ribose 5-phosphate transport via diffusion (extracellular to periplasm), encoded by phoE [SBO_0247] or ompF [SBO_2220] or SBO_1689 or ompC [SBO_2092].
- D-Sorbitol [extracellular space] ⇌ D-Sorbitol [periplasm]. D-sorbitol transport via diffusion (extracellular to periplasm), encoded by phoE [SBO_0247] or ompF [SBO_2220] or SBO_1689 or ompC [SBO_2092].
- D-Ribose [extracellular space] ⇌ D-Ribose [periplasm]. Ribose transport via diffusion (extracellular to periplasm), encoded by phoE [SBO_0247] or ompF [SBO_2220] or SBO_1689 or ompC [SBO_2092].
- L-Rhamnose [extracellular space] ⇌ L-Rhamnose [periplasm]. L-rhamnose transport via diffusion (extracellular to periplasm), encoded by ompC [SBO_2092] or phoE [SBO_0247] or ompF [SBO_2220] or SBO_1689.
- Selenate [extracellular space] ⇌ Selenate [periplasm]. Selenate transport via diffusion (extracellular to periplasm), encoded by SBO_1689 or ompF [SBO_2220] or ompC [SBO_2092] or phoE [SBO_0247].
- D-tartrate [extracellular space] ⇌ D-tartrate [periplasm]. D-tartrate transport via diffusion (extracellular to periplasm), encoded by SBO_1689 or ompC [SBO_2092] or phoE [SBO_0247] or ompF [SBO_2220].
- L-tartrate [extracellular space] ⇌ L-tartrate [periplasm]. Tartrate transport via diffusion (extracellular to periplasm), encoded by phoE [SBO_0247] or ompF [SBO_2220] or SBO_1689 or ompC [SBO_2092].
- Taurine [extracellular space] ⇌ Taurine [periplasm]. Taurine transport via diffusion (extracellular to periplasm), encoded by phoE [SBO_0247] or ompF [SBO_2220] or SBO_1689 or ompC [SBO_2092].
- Thiocyanate [extracellular space] ⇌ Thiocyanate [periplasm]. Thiocyanate transport via diffusion (extracellular to periplasm), encoded by phoE [SBO_0247] or ompF [SBO_2220] or SBO_1689 or ompC [SBO_2092].
- L-Serine [extracellular space] ⇌ L-Serine [periplasm]. L-serine transport via diffusion (extracellular to periplasm), encoded by phoE [SBO_0247] or ompF [SBO_2220] or SBO_1689 or ompC [SBO_2092].
- Shikimate [extracellular space] ⇌ Shikimate [periplasm]. Shikimate transport via diffusion (extracellular to periplasm), encoded by phoE [SBO_0247] or ompF [SBO_2220] or SBO_1689 or ompC [SBO_2092].
- Selenite [extracellular space] ⇌ Selenite [periplasm]. Selenite transport via diffusion (extracellular to periplasm), encoded by SBO_1689 or ompF [SBO_2220] or ompC [SBO_2092] or phoE [SBO_0247].
- Thymidine [extracellular space] ⇌ Thymidine [periplasm]. Thymidine transport via diffusion (extracellular to periplasm), encoded by phoE [SBO_0247] or ompF [SBO_2220] or SBO_1689 or ompC [SBO_2092].
- Sulfur dioxide [extracellular space] ⇌ Sulfur dioxide [periplasm]. SO2 transport via diffusion (extracellular to periplasm), encoded by phoE [SBO_0247] or ompF [SBO_2220] or SBO_1689 or ompC [SBO_2092].
- Sulfite [extracellular space] ⇌ Sulfite [periplasm]. Sulfite transport via diffusion (extracellular to periplasm), encoded by phoE [SBO_0247] or ompF [SBO_2220] or SBO_1689 or ompC [SBO_2092].
- Thiamin [extracellular space] ⇌ Thiamin [periplasm]. Thiamine transport via diffusion (extracellular to periplasm), encoded by phoE [SBO_0247] or ompF [SBO_2220] or SBO_1689 or ompC [SBO_2092].
- Sulfate [extracellular space] ⇌ Sulfate [periplasm]. Sulfate transport via diffusion (extracellular to periplasm), encoded by phoE [SBO_0247] or ompF [SBO_2220] or SBO_1689 or ompC [SBO_2092].
- L-Threonine O-3-phosphate [extracellular space] ⇌ L-Threonine O-3-phosphate [periplasm]. Phospho-L-threonine transport via diffusion (extracellular to periplasm), encoded by phoE [SBO_0247] or ompF [SBO_2220] or SBO_1689 or ompC [SBO_2092].
- Spermidine [extracellular space] ⇌ Spermidine [periplasm]. Spermidine transport via diffusion (extracellular to periplasm), encoded by phoE [SBO_0247] or ompF [SBO_2220] or SBO_1689 or ompC [SBO_2092].
- L-Threonine [extracellular space] ⇌ L-Threonine [periplasm]. L-threonine transport via diffusion (extracellular to periplasm), encoded by phoE [SBO_0247] or ompF [SBO_2220] or SBO_1689 or ompC [SBO_2092].
- Thymine [extracellular space] ⇌ Thymine [periplasm]. Thymine transport via diffusion (extracellular to periplasm), encoded by ompF [SBO_2220] or SBO_1689 or ompC [SBO_2092] or phoE [SBO_0247].
- Trimethylamine N-oxide [extracellular space] ⇌ Trimethylamine N-oxide [periplasm]. Trimethylamine N-oxide transport via diffusion (extracellular to periplasm), encoded by phoE [SBO_0247] or ompF [SBO_2220] or SBO_1689 or ompC [SBO_2092].
- Trimethylamine [extracellular space] ⇌ Trimethylamine [periplasm]. Trimethylamine transport via diffusion (extracellular to periplasm), encoded by phoE [SBO_0247] or ompF [SBO_2220] or SBO_1689 or ompC [SBO_2092].
- Succinate [extracellular space] ⇌ Succinate [periplasm]. Succinate transport via diffusion (extracellular to periplasm), encoded by phoE [SBO_0247] or ompF [SBO_2220] or SBO_1689 or ompC [SBO_2092].
- Sucrose [extracellular space] ⇌ Sucrose [periplasm]. Sucrose transport transport via diffusion (extracellular to periplasm), encoded by phoE [SBO_0247] or ompF [SBO_2220] or SBO_1689 or ompC [SBO_2092].
- Sulfoacetate [extracellular space] ⇌ Sulfoacetate [periplasm]. Sulfoaceate transport via diffusion (extracellular to periplasm), encoded by SBO_1689 or ompC [SBO_2092] or phoE [SBO_0247] or ompF [SBO_2220].
- Trehalose [extracellular space] ⇌ Trehalose [periplasm]. Trehalose transport via diffusion (extracellular to periplasm), encoded by phoE [SBO_0247] or ompF [SBO_2220] or SBO_1689 or ompC [SBO_2092].
- L-Tryptophan [extracellular space] ⇌ L-Tryptophan [periplasm]. L-tryptophan transport via diffusion (extracellular to periplasm), encoded by phoE [SBO_0247] or ompF [SBO_2220] or SBO_1689 or ompC [SBO_2092].
- UDPglucose [extracellular space] ⇌ UDPglucose [periplasm]. UDPglucose transport via diffusion (extracellular to periplasm), encoded by phoE [SBO_0247] or ompF [SBO_2220] or SBO_1689 or ompC [SBO_2092].
- Thiosulfate [extracellular space] ⇌ Thiosulfate [periplasm]. Thiosulfate transport via diffusion (extracellular to periplasm), encoded by phoE [SBO_0247] or ompF [SBO_2220] or SBO_1689 or ompC [SBO_2092].
- Tetracycline [extracellular space] ⇌ Tetracycline [periplasm]. Tetracycline transport via diffusion (extracellular to periplasm), encoded by SBO_1689 or ompC [SBO_2092] or ompF [SBO_2220] or phoE [SBO_0247].
- Tungstate [extracellular space] ⇌ Tungstate [periplasm]. Tungstate transport via diffusion (extracellular to periplasm), encoded by ompC [SBO_2092] or SBO_1689 or phoE [SBO_0247] or ompF [SBO_2220].
- Tyramine [extracellular space] ⇌ Tyramine [periplasm]. Tyramine transport via diffusion (extracellular to periplasm), encoded by phoE [SBO_0247] or ompF [SBO_2220] or SBO_1689 or ompC [SBO_2092].
- Phosphotyrosine [extracellular space] ⇌ Phosphotyrosine [periplasm]. Phopho-L-tyrosine transport via diffusion (extracellular to periplasm), encoded by ompC [SBO_2092] or phoE [SBO_0247] or ompF [SBO_2220] or SBO_1689.
- UMP [extracellular space] ⇌ UMP [periplasm]. UMP transport via diffusion (extracellular to periplasm), encoded by ompF [SBO_2220] or SBO_1689 or ompC [SBO_2092] or phoE [SBO_0247].
- L-Tyrosine [extracellular space] ⇌ L-Tyrosine [periplasm]. L-tyrosine transport via diffusion (extracellular to periplasm), encoded by phoE [SBO_0247] or ompF [SBO_2220] or SBO_1689 or ompC [SBO_2092].
- UDP-N-acetyl-D-glucosamine [extracellular space] ⇌ UDP-N-acetyl-D-glucosamine [periplasm]. UDP-N-acetyl-D-glucosamine transport via diffusion (extracellular to periplasm), encoded by phoE [SBO_0247] or ompF [SBO_2220] or SBO_1689 or ompC [SBO_2092].
- Uracil [extracellular space] ⇌ Uracil [periplasm]. Uracil transport via diffusion (extracellular to periplasm), encoded by phoE [SBO_0247] or ompF [SBO_2220] or SBO_1689 or ompC [SBO_2092].
- Urea [extracellular space] ⇌ Urea [periplasm]. Urea transport via diffusion (extracellular to periplasm), encoded by phoE [SBO_0247] or ompF [SBO_2220] or SBO_1689 or ompC [SBO_2092].
- UDP-N-acetyl-D-galactosamine [extracellular space] ⇌ UDP-N-acetyl-D-galactosamine [periplasm]. UDP-N-acetyl-D-galactosamine transport via diffusion (extracellular to periplasm), encoded by phoE [SBO_0247] or ompF [SBO_2220] or SBO_1689 or ompC [SBO_2092].
- L-Valine [extracellular space] ⇌ L-Valine [periplasm]. L-valine transport via diffusion (extracellular to periplasm), encoded by phoE [SBO_0247] or ompF [SBO_2220] or SBO_1689 or ompC [SBO_2092].
- UDPgalactose [extracellular space] ⇌ UDPgalactose [periplasm]. UDPgalactose transport via diffusion (extracellular to periplasm), encoded by phoE [SBO_0247] or ompF [SBO_2220] or SBO_1689 or ompC [SBO_2092].
- Xanthine [extracellular space] ⇌ Xanthine [periplasm]. Xanthine transport via diffusion (extracellular to periplasm), encoded by phoE [SBO_0247] or ompF [SBO_2220] or SBO_1689 or ompC [SBO_2092].
- Xanthosine 5'-phosphate [extracellular space] ⇌ Xanthosine 5'-phosphate [periplasm]. XMP transport via diffusion (extracellular to periplasm), encoded by phoE [SBO_0247] or ompF [SBO_2220] or SBO_1689 or ompC [SBO_2092].
- UDP-D-glucuronate [extracellular space] ⇌ UDP-D-glucuronate [periplasm]. UDP-D-glucuronate transport via diffusion (extracellular to periplasm), encoded by phoE [SBO_0247] or ompF [SBO_2220] or SBO_1689 or ompC [SBO_2092].
- Xanthosine [extracellular space] ⇌ Xanthosine [periplasm]. Xanthosine transport via diffusion (extracellular to periplasm), encoded by phoE [SBO_0247] or ompF [SBO_2220] or SBO_1689 or ompC [SBO_2092].
- L-Xylulose [extracellular space] ⇌ L-Xylulose [periplasm]. L-xylulose transport via diffusion (extracellular to periplasm), encoded by phoE [SBO_0247] or ompF [SBO_2220] or SBO_1689 or ompC [SBO_2092].
- Zinc [extracellular space] ⇌ Zinc [periplasm]. Zinc (Zn+2) transport via diffusion (extracellular to periplasm), encoded by phoE [SBO_0247] or ompF [SBO_2220] or SBO_1689 or ompC [SBO_2092].
- D-Xylose [extracellular space] ⇌ D-Xylose [periplasm]. D-xylose transport via diffusion (extracellular to periplasm), encoded by phoE [SBO_0247] or ompF [SBO_2220] or SBO_1689 or ompC [SBO_2092].
- D Arabinose [extracellular space] ⇌ D Arabinose [periplasm]. D-arabinose transport via diffusion (extracellular to periplasm), encoded by phoE [SBO_0247] or ompF [SBO_2220] or SBO_1689 or ompC [SBO_2092].

Subsystem: Transport, Outer Membrane Porin